Organism: Pseudomonas aeruginosa PAO1
Location: Cytoplasmic Membrane
Specific function: CDP-glycerol glycerophosphotransferase activity, transferase activity, transferring glycosyl groups

Protein: flagellar glycosyl transferase, FgtA (fgtA, PA1091)